An enzyme

## Reaction
  ATP + protoporphyrin IX + Mg2+ + H2O = ADP + phosphate + Mg-protoporphyrin IX + 2 H+

## Reactions in KEGG
  ATP + Protoporphyrin + Magnesium cation + H2O <=> ADP + Orthophosphate + Magnesium protoporphyrin + 2 H+ (R03877)

## Substrates
  ATP; protoporphyrin IX; Mg2+; H2O

## Products
  ADP; phosphate; Mg-protoporphyrin IX; H+

## Pathways
  Porphyrin metabolism (map00860)
  Metabolic pathways (map01100)
  Biosynthesis of secondary metabolites (map01110)

This enzyme is magnesium chelatase.
EC 6.6.1.1
Class: Ligases > Forming nitrogen-metal bonds > Forming coordination complexes
Systematic name: Mg-protoporphyrin IX magnesium-lyase
Also called: protoporphyrin IX magnesium-chelatase; protoporphyrin IX Mg-chelatase; magnesium-protoporphyrin IX chelatase; magnesium-protoporphyrin chelatase; magnesium-chelatase; Mg-chelatase; Mg-protoporphyrin IX magnesio-lyase

## Comment
  This is the first committed step of chlorophyll biosynthesis and is a branchpoint of two major routes in the tetrapyrrole pathway.

## Orthologs
  magnesium chelatase subunit I (chlI, bchI, K03405): Arabidopsis CHLI1, CHLI2
  magnesium chelatase subunit H (chlH, bchH, K03403): Arabidopsis GUN5
  magnesium chelatase subunit D (chlD, bchD, K03404): Arabidopsis ALB1

## History
  EC 6.6.1.1 created 2003

## References
  Walker CJ and Weinstein JD. In vitro assay of the chlorophyll biosynthetic enzyme Mg-chelatase: resolution of the activity into soluble and membrane-bound fractions. Proc Natl Acad Sci U S A 88:5789-93 (1991) PMID:11607197
  Walker CJ and Willows RD. Mechanism and regulation of Mg-chelatase. Biochem J 327 ( Pt 2):321-33 (1997) PMID:9359397
  Fodje MN et al. Interplay between an AAA module and an integrin I domain may regulate the function of magnesium chelatase. J Mol Biol 311:111-22 (2001) PMID:11469861
